SynGO synapse annotation of Cfl1
GO-CAM causal activity model. Organism: Rattus norvegicus.
Rationale: Electrophysiology evidences showed that LTD of NMDAR EPSCs is blocked by a peptide that inhibits cofilin-1. 29/5/2017 Pim -Cofilin dom.neg. phospho-peptide was traced back to sequence MASGVAVSDGVIKVFN via PMID:15572107. Blast on uniprot website showed two ungapped hits in rat sequences (P45592(cofilin); A0A0G2KA35(partial cofilin clone in TrEMBL)). The peptide therefore can be regarded seen as specific for cofilin 1. - Uniprot states for cofillin-1: "Binds to F-actin and exhibits pH-sensitive F-actin depolymerizing activity" Since cofillin itself is known to exhibit actin-depolymerase activity, I have left the "regulates...." modification of synaptic structure uncheck since I reasoned that cofilin is performing the structure modification itself. - Fig.6 shows that loading of postsynaptic neurons with a a phosphorylated cofilin peptide bloacked LTD of NMDAR EPSCs.. Experimental description: Sprague-Dawley rats (3-4 weeks old)

Annotated activities:
1. activity of Cfl1 [patch-clamp recording, pharmacological assay: PMID 16025109]
   part of: modification of postsynaptic actin cytoskeleton (occurs in glutamatergic synapse (part of hippocampal formation)) [PMID 16025109]

Gene products: Cfl1